MNXR167639: reaction in the MetaNetX namespace

Reaction: (3R)-hydroxy-(15Z,18Z,21Z,24Z,27Z)-triacontapentaenoyl-CoA (MNXM145999) + NADP(+) (MNXM5) = 3-oxo-(15Z,18Z,21Z,24Z,27Z)-triacontapentaenoyl-CoA (MNXM146092) + H(+) (MNXM1) + NADPH (MNXM738702)
Mass and charge balanced.

The same reaction in each source database:
- Rhea 39507: 3-oxo-(15Z,18Z,21Z,24Z,27Z)-triacontapentaenoyl-CoA + NADPH + H(+) = (3R)-hydroxy-(15Z,18Z,21Z,24Z,27Z)-triacontapentaenoyl-CoA + NADP(+)
